# GTP 3',8-cyclase
EC 4.1.99.22
Class: Lyases > Carbon-carbon lyases > Other carbon-carbon lyases
Systematic name: GTP 3',8-cyclase [(8S)-3',8-cyclo-7,8-dihydroguanosine 5'-triphosphate-forming]
Also called: MOCS1A (gene name); moaA (gene name); cnx2 (gene name)

Reaction
GTP + S-adenosyl-L-methionine + reduced electron acceptor = (8S)-3',8-cyclo-7,8-dihydroguanosine 5'-triphosphate + 5'-deoxyadenosine + L-methionine + oxidized electron acceptor

Reactions in KEGG
GTP + S-Adenosyl-L-methionine + Reduced acceptor <=> (8S)-3',8-Cyclo-7,8-dihydroguanosine 5'-triphosphate + 5'-Deoxyadenosine + L-Methionine + Acceptor (R09394)

Substrates
GTP; S-adenosyl-L-methionine; reduced electron acceptor

Products
(8S)-3',8-cyclo-7,8-dihydroguanosine 5'-triphosphate; 5'-deoxyadenosine; L-methionine; oxidized electron acceptor

Pathways
Folate biosynthesis (map00790)
Metabolic pathways (map01100)

Comment
The enzyme catalyses an early step in the biosynthesis of the molybdenum cofactor (MoCo). In bacteria and plants the reaction is catalysed by MoaA and Cnx2, respectively. In mammals it is catalysed by the MOCS1A domain of the bifunctional MOCS1 protein, which also catalyses EC 4.6.1.17, cyclic pyranopterin monophosphate synthase. The enzyme belongs to the superfamily of radical S-adenosyl-L-methionine (radical SAM) enzymes, and contains two oxygen-sensitive FeS clusters.

Orthologs
GTP 3',8-cyclase / cyclic pyranopterin monophosphate synthase (MOCS1, K20967): human MOCS1
GTP 3',8-cyclase (moaA, CNX2, K03639): human MOCS1; Arabidopsis CNX2; E. coli moaA

History
EC 4.1.99.22 created 2011 as EC 4.1.99.18, part transferred 2016 to EC 4.1.99.22

References
Hanzelmann P et al. Characterization of MOCS1A, an oxygen-sensitive iron-sulfur protein involved in human molybdenum cofactor biosynthesis. J Biol Chem 279:34721-32 (2004) PMID:15180982
Hanzelmann P and Schindelin H. Crystal structure of the S-adenosylmethionine-dependent enzyme MoaA and its implications for molybdenum cofactor deficiency in humans. Proc Natl Acad Sci U S A 101:12870-5 (2004) PMID:15317939
Hanzelmann P and Schindelin H. Binding of 5'-GTP to the C-terminal FeS cluster of the radical S-adenosylmethionine enzyme MoaA provides insights into its mechanism. Proc Natl Acad Sci U S A 103:6829-34 (2006) PMID:16632608
Lees NS et al. ENDOR spectroscopy shows that guanine N1 binds to [4Fe-4S] cluster II of the S-adenosylmethionine-dependent enzyme MoaA: mechanistic implications. J Am Chem Soc 131:9184-5 (2009) PMID:19566093
Hover BM et al. Identification of a cyclic nucleotide as a cryptic intermediate in molybdenum cofactor biosynthesis. J Am Chem Soc 135:7019-32 (2013) PMID:23627491
Hover BM and Yokoyama K. C-Terminal glycine-gated radical initiation by GTP 3',8-cyclase in the molybdenum cofactor biosynthesis. J Am Chem Soc 137:3352-9 (2015) PMID:25697423
Hover BM et al. Mechanism of pyranopterin ring formation in molybdenum cofactor biosynthesis. Proc Natl Acad Sci U S A 112:6347-52 (2015) PMID:25941396
